MNXR164585: reaction in the MetaNetX namespace

Reaction: an L-glutaminyl-[tRNAGln] + phosphate = NH4(+) + a 5-phosphooxy-L-glutamyl-[tRNAGln]
Not balanced or not checked.
Compounds:
- an L-glutaminyl-[tRNAGln] (MNXM10916; metacycM:Charged-GLN-tRNAs), C33H43N13O23P3*, charge -2, SMILES [*]OP(=O)([O-])OC[C@H]1O[C@@H](N2C=CC(N)=NC2=O)[C@H](O)[C@@H]1OP(=O)([O-])OC[C@H]1O[C@@H](N2C=CC(N)=NC2=O)[C@H](O)[C@@H]1OP(=O)([O-])OC[C@H]1O[C@@H](N2C=NC3=C(N)N=CN=C32)[C@H](OC(=O)[C@@H]([NH3+])CCC(N)=O)[C@@H]1O
- phosphate (MNXM9; chebi:43474), HO4P, charge -2, SMILES [H]OP(=O)([O-])[O-]
- NH4(+) (MNXM729302; chebi:28938), H4N, charge 1, SMILES [H][N+]([H])([H])[H]
- a 5-phosphooxy-L-glutamyl-[tRNAGln] (MNXM743764; metacycM:5-Phosphooxy-L-glutamyl-tRNAGlln), C33H41N12O27P4*, charge -4, SMILES [*]OP(=O)([O-])OC[C@H]1O[C@@H](N2C=CC(N)=NC2=O)[C@H](O)[C@@H]1OP(=O)([O-])OC[C@H]1O[C@@H](N2C=CC(N)=NC2=O)[C@H](O)[C@@H]1OP(=O)([O-])OC[C@H]1O[C@@H](N2C=NC3=C(N)N=CN=C32)[C@H](OC(=O)[C@@H]([NH3+])CCC(=O)OP(=O)([O-])[O-])[C@@H]1O

The same reaction in each source database:
- MetaCyc RXN-20083: a 5-phosphooxy-L-glutamyl-[tRNAGln] + ammonia => an L-glutaminyl-[tRNAGln] + phosphate
